# Solute carrier family 27 (Fatty acid transporter), member 1 (gene SLC27A1, UniProt A4IFM2, BMDBP01698)

Organism: Bos taurus
Type: enzyme
General function: Lipid transport and metabolism

## Associated metabolites
trans-Aconitic acid